MNXR194477: reaction in the MetaNetX namespace

Reaction: tetracosanoyl-CoA (MNXM1104012) + sphinga-(4E,8Z)-dienine (MNXM31183) = N-tetracosanoylsphinga-(4E,8Z)-dienine (MNXM1120416) + H(+) (MNXM1) + CoA (MNXM727276)
Mass and charge balanced.

The same reaction in each source database:
- Rhea 65628: sphinga-(4E,8Z)-dienine + tetracosanoyl-CoA = N-tetracosanoylsphinga-(4E,8Z)-dienine + CoA + H(+)
